Relations of Homo sapiens SNX4 in Comparative Toxicogenomics Database, through Pathway Commons
Pathway Commons computed the links between genes from records about chemicals. Many just mean that two genes share a chemical or a treatment in the cited papers.

SNX4 has its expression controlled by NAT10 [PMID 35877022]; TNF [PMID 33609687].
SNX4 is affected by (-)-demecolcine [PMID 23649840]; (-)-epigallocatechin 3-gallate [PMID 22079256]; CGP 52608 [PMID 28238834]; FR900359 [PMID 37730182]; Lactic Acid [PMID 30851411]; Resveratrol [PMID 23557933]; Vincristine [PMID 23649840]; acrolein [PMID 32699268]; aflatoxin B1 [PMID 30157460]; alpha-pinene [PMID 32699268]; atrazine [PMID 22378314]; bisphenol A [PMID 25047013, 29275510, 33221593]; cobalt dichloride [PMID 19376846]; copper(II) sulfate [PMID 19549813]; cyclosporin A [PMID 25562108]; dicrotophos [PMID 28302478]; formaldehyde [PMID 20655997]; ivermectin [PMID 32959892]; methylarsonous acid [PMID 23487506]; ozone [PMID 32699268]; paracetamol [PMID 29067470, 33387578]; perfluorohexanesulfonic acid [PMID 25812627]; perfluorooctane-1-sulfonic acid [PMID 25812627, 27153767]; perfluorooctanoic acid [PMID 25812627]; potassium chromate [PMID 22079256].
SNX4 is affected by sodium arsenite [PMID 28589171]; sunitinib [PMID 31533062]; tert-butyl hydroperoxide [PMID 15336504]; thimerosal [PMID 27188386]; trovafloxacin [PMID 33609687]; volatile organic compound [PMID 32699268].
SNX4 is in a complex with RORA.